8-(1,1-Dimethylallyl)-3-methylgalangin
KEGG compound C11579
Also called: 8-(1,1-DMA)-3-methylgalangin

Properties:
- Formula: C21H20O5
- Exact mass: 352.1311
- Mol weight: 352.38

Classification:
- Lipids > PK  Polyketides > PK12 Flavonoids > PK1211 Flavones and Flavonols

Cross-references:
- PubChem: 13744
- ChEBI: 2302
- J-GLOBAL: J2.775.208J
